Candidate Homo sapiens genes, from OCR of the figure and alias matching: EGR1, KRAS, TGFB1, RB1

Caption: The KRAS/TGF-β/p15Ink4b pathway controls the cell fate. Although oncogenic KRAS activates the proliferative signals, it also stimulates the TGF-β expression through MEK-EGR1 cascade. TGF-β further activates Cdkn2b expression via Smads component of TGF-β pathway. The p15Ink4b encoded by Cdkn2b gene together with p16Ink4a encoded by Cdkfn2a inhibit the Rb phosphorylation and activate Rb to induce cellular senescence and prevent tumor formation. However, when both Cdkn2a and Cdkn2b are inactivated, Rb is phosphorylated by CDK4/6 and make the cells encompass cellular senescence, which allow tumor formation.
Paper: CDKN2B deletion is essential for pancreatic cancer development instead of unmeaningful co-deletion due to juxtaposition to CDKN2A. Q Tu, et al. Oncogene. 2018 Jan 4;37(1):128-138. PMC5759028, Figure 8
Pathway figure: KRAS/TGFB/p15Ink4b pathway controls the cell fate
